HMGA1: innate immunity interactions
Curated in InnateDB. Organism: Homo sapiens.

- CDK2 physically associates with HMGA1 (physical association). coimmunoprecipitation, embryonic stem cell line, PMID 21319273